Organism: Caulobacter vibrioides (strain ATCC 19089 / CIP 103742 / CB 15) (Caulobacter crescentus)

Sub-pathway: L-homocysteine from S-adenosyl-L-homocysteine
Step 1 of 1: Adenosylhomocysteinase, gene ahcY (CC_0257), UniProt Q9ABH0, EC 3.13.2.1
  S-adenosyl-L-homocysteine + H2O = L-homocysteine + adenosine [RHEA:21708]
  Cofactors: NAD(+)
  Location: Cytoplasm
  Function: May play a key role in the regulation of the intracellular concentration of adenosylhomocysteine.
  Evidence for the pathway: by sequence model

Pathway: L-homocysteine biosynthesis (amino-acid biosynthesis) in Caulobacter vibrioides (strain ATCC 19089 / CIP 103742 / CB 15) (Caulobacter crescentus).
